Caption: A proposed mechanistic model for the protective effects of metformin in the injured retina. In NMDA-induced neuronal cell death, an increase in the intracellular Ca2+ concentration is the key initial step; however, inflammatory responses are also involved. Metformin suppresses the inflammatory responses associated with neuronal cell damage. In addition, metformin may strengthen the endogenous neuroprotective system involving the MEK/ERK signaling pathway.
Paper: Metformin Protects against NMDA-Induced Retinal Injury through the MEK/ERK Signaling Pathway in Rats. Koki Watanabe, et al. Int J Mol Sci. 2021 May;22(9):4439. PMC8123037, F8
Pathway figure: Metformin Protects against NMDA-Induced Retinal Injury through the MEK/ERK Signaling Pathway in Rats
